Losartan (part 2 of 2)
Rattus norvegicus, Comparative Toxicogenomics Database, MeSH D019808

- Losartan inhibits the reaction [Gentamicins results in increased expression of PTHLH protein] (PMID 15728788)
- Dexamethasone promotes the reaction [Losartan inhibits the reaction [Tobacco Smoke Pollution results in increased expression of RELA protein]] (PMID 32812458)
- Losartan inhibits the reaction [Doxorubicin results in increased expression of RELA mRNA] (PMID 15157388)
- Losartan inhibits the reaction [Tobacco Smoke Pollution results in increased expression of RELA protein] (PMID 32812458)
- [Lisinopril co-treated with Losartan] results in increased expression of REN mRNA (PMID 16221218)
- Losartan inhibits the reaction [Ethanol results in increased activity of REN protein] (PMID 22982071)
- Losartan promotes the reaction [Isoproterenol results in increased expression of REN protein] (PMID 11709406)
- Losartan affects the reaction [[Warfarin co-treated with Vitamin K 1] affects the expression of RUNX2 mRNA] (PMID 27412937)
- Losartan affects the reaction [[Warfarin co-treated with Vitamin K 1] affects the expression of RUNX2 protein] (PMID 27412937)
- Losartan inhibits the reaction [Estrogens deficiency results in increased expression of SELP protein] (PMID 19553526)
- SFRP2 protein results in decreased susceptibility to Losartan (PMID 23875703)
- Losartan inhibits the reaction [glyoxylic acid results in increased expression of SPP1 protein] (PMID 37454925)
- [Losartan co-treated with Cilazapril] inhibits the reaction [Doxorubicin results in increased expression of TGFB1 protein] (PMID 15331931)
- [Losartan co-treated with Nifedipine] results in decreased expression of TGFB1 mRNA (PMID 17666919)
- [Losartan co-treated with Vitamin D] inhibits the reaction [Amiodarone results in increased expression of TGFB1 protein] (PMID 34590760)
- Losartan inhibits the reaction [Amiodarone results in increased expression of TGFB1 protein] (PMID 34590760)
- Losartan inhibits the reaction [bisphenol A results in increased expression of TGFB1 protein] (PMID 38027817)
- Losartan inhibits the reaction [Carbon Tetrachloride results in increased expression of TGFB1 protein] (PMID 12930639)
- Losartan inhibits the reaction [Carbon Tetrachloride results in increased secretion of TGFB1 protein] (PMID 15573910)
- Losartan inhibits the reaction [Doxorubicin results in increased expression of TGFB1 protein] (PMID 15331931)
- Losartan inhibits the reaction [Paraquat results in increased expression of TGFB1 mRNA] (PMID 25233898)
- Losartan inhibits the reaction [Paraquat results in increased expression of TIMP1 mRNA] (PMID 25233898)
- Losartan inhibits the reaction [Simvastatin results in decreased expression of TIMP1 mRNA] (PMID 20137537)
- Simvastatin inhibits the reaction [Losartan results in decreased expression of TIMP1 mRNA] (PMID 20137537)
- Losartan inhibits the reaction [Simvastatin results in decreased expression of TIMP2 mRNA] (PMID 20137537)
- Simvastatin inhibits the reaction [Losartan results in decreased expression of TIMP2 mRNA] (PMID 20137537)
- [Losartan co-treated with Vitamin D] inhibits the reaction [Amiodarone results in increased expression of TNF protein] (PMID 34590760)
- Losartan inhibits the reaction [Amiodarone results in increased expression of TNF protein] (PMID 34590760)
- Losartan inhibits the reaction [bisphenol A results in increased expression of TNF mRNA] (PMID 30677511)
- Losartan inhibits the reaction [bisphenol A results in increased expression of TNF protein] (PMID 38027817)
- Losartan inhibits the reaction [Carbon Tetrachloride results in increased secretion of TNF protein] (PMID 15573910)
- Losartan inhibits the reaction [Testosterone results in increased expression of TNF protein] (PMID 25673179)
- Losartan inhibits the reaction [Estrogens deficiency results in increased expression of VCAM1 protein] (PMID 19553526)
- Losartan inhibits the reaction [Cyclosporine results in increased expression of VEGFA protein] (PMID 12110003)

Effects on cell and tissue processes:
- Losartan inhibits the reaction [Streptozocin results in increased alditol:NADP+ 1-oxidoreductase activity], in Lens, Crystalline (PMID 30958922)
- Losartan results in increased apoptotic DNA fragmentation, in Aorta, Myocytes, Smooth Muscle (PMID 19619526)
- Losartan results in increased apoptotic DNA fragmentation, in Aorta (PMID 11967799)
- Losartan inhibits the reaction [AGT protein modified form results in increased apoptotic process], in Myocytes, Cardiac, Cells, Cultured (PMID 19298698)
- Losartan inhibits the reaction [Amiodarone results in increased apoptotic process], in Pulmonary Alveoli, Epithelial Cells (PMID 12747577)
- Losartan inhibits the reaction [Streptozocin results in increased apoptotic process], in Kidney (PMID 15056984)
- Losartan inhibits the reaction [Testosterone results in increased apoptotic process], in Myocytes, Cardiac, Cell Line (PMID 25673179)
- Losartan inhibits the reaction [Trinitrobenzenesulfonic Acid results in increased apoptotic process], in Pancreas, Acinar Cells (PMID 15502641)
- Losartan results in decreased apoptotic process, in Myocytes, Cardiac (PMID 12845756)
- Losartan results in increased apoptotic process, in Blood Vessels, Myocytes, Smooth Muscle (PMID 9039125)
- Losartan results in increased apoptotic process, in Prostate, Epithelium (PMID 17784886)
- Losartan results in increased apoptotic process, in Aorta, Myocytes, Smooth Muscle (PMID 19619526)
- Losartan results in increased apoptotic process, in Heart, Myocytes, Smooth Muscle (PMID 11967799)
- Losartan inhibits the reaction [Streptozocin results in decreased ATP hydrolysis activity], in Lens, Crystalline (PMID 30958922)
- Losartan promotes the reaction [AGT protein inhibits the reaction [Rotenone results in increased cell death]], in Mesencephalon, Cells, Cultured (PMID 15910763)
- Losartan inhibits the reaction [bisphenol A results in increased cell population proliferation], in Aorta, Myocytes, Smooth Muscle, Cell Line (PMID 30677511)
- Losartan results in decreased cell population proliferation, in Kidney Tubules (PMID 15100363)
- Dexamethasone promotes the reaction [Losartan inhibits the reaction [Tobacco Smoke Pollution results in decreased cellular metabolic process]], in Lung (PMID 32812458)
- Losartan inhibits the reaction [Testosterone results in decreased cellular metabolic process], in Myocytes, Cardiac, Cell Line (PMID 25673179)
- Losartan inhibits the reaction [Tobacco Smoke Pollution results in decreased cellular metabolic process], in Lung (PMID 32812458)
- Losartan promotes the reaction [Dexamethasone inhibits the reaction [Tobacco Smoke Pollution results in decreased cellular metabolic process]], in Lung (PMID 32812458)
- [Losartan co-treated with Vitamin D] inhibits the reaction [Amiodarone results in increased collagen fibril organization], in Lung (PMID 34590760)
- Losartan inhibits the reaction [Amiodarone results in increased collagen fibril organization], in Lung (PMID 34590760)
- Losartan inhibits the reaction [bisphenol A results in increased collagen fibril organization], in Lung (PMID 38027817)
- Losartan inhibits the reaction [[bisphenol A results in increased detection of oxidative stress] which results in increased abundance of Malondialdehyde], in Lung (PMID 38027817)
- Losartan affects glomerular filtration, in Kidney (PMID 1592482, 8382237)
- Losartan results in decreased glomerular filtration, in Cardiovascular System (PMID 8400068)
- Losartan inhibits the reaction [Streptozocin results in decreased glutathione biosynthetic process], in Lens, Crystalline (PMID 30958922)
- Losartan inhibits the reaction [Streptozocin results in decreased glutathione peroxidase activity], in Lens, Crystalline (PMID 30958922)
- Losartan affects inflammatory response, in Lung (PMID 22009550)
- Losartan inhibits the reaction [AGT protein modified form results in increased inorganic cation import across plasma membrane], in Kidney, Podocytes, Cells, Cultured (PMID 24037962)
- Losartan inhibits the reaction [Calcium Oxalate results in increased inositol 1,4,5-trisphosphate-sensitive calcium-release channel activity], in Kidney Tubules, Proximal, Cell Line (PMID 37454925)
- Losartan inhibits the reaction [CCL2 protein results in increased leukocyte chemotaxis], in Monocytes (PMID 17922026)
- [Losartan co-treated with Dexamethasone] inhibits the reaction [Tobacco Smoke Pollution results in increased leukocyte migration involved in inflammatory response], in Lung (PMID 32812458)
- Losartan inhibits the reaction [bisphenol A results in increased leukocyte migration involved in inflammatory response], in Lung (PMID 38027817)
- Losartan inhibits the reaction [Tobacco Smoke Pollution results in increased leukocyte migration involved in inflammatory response], in Lung (PMID 32812458)
- [Vitamin D co-treated with Losartan] inhibits the reaction [Amiodarone results in increased leukocyte migration involved in inflammatory response], in Lung (PMID 34590760)
- Losartan inhibits the reaction [Indomethacin results in increased leukocyte tethering or rolling], in Mesenteric Veins (PMID 11159720)
- Losartan inhibits the reaction [Streptozocin results in increased lipid catabolic process], in Lens, Crystalline (PMID 30958922)
- Losartan results in decreased lipid catabolic process, in Adipose Tissue, White (PMID 15741261)
- Dexamethasone promotes the reaction [Losartan inhibits the reaction [[Tobacco Smoke Pollution results in increased lipid oxidation] which results in increased abundance of Malondialdehyde]], in Lung (PMID 32812458)
- Losartan inhibits the reaction [[Tobacco Smoke Pollution results in increased lipid oxidation] which results in increased abundance of Malondialdehyde], in Lung (PMID 32812458)
- Losartan promotes the reaction [Dexamethasone inhibits the reaction [[Tobacco Smoke Pollution results in increased lipid oxidation] which results in increased abundance of Malondialdehyde]], in Lung (PMID 32812458)
- [Losartan co-treated with Vitamin D] inhibits the reaction [Amiodarone results in increased macrophage migration], in Lung (PMID 34590760)
- Losartan inhibits the reaction [Amiodarone results in increased macrophage migration], in Lung (PMID 34590760)
- Losartan results in decreased membrane lipid catabolic process, in Kidney (PMID 21377515)
- Losartan inhibits the reaction [Testosterone results in increased necrotic cell death], in Myocytes, Cardiac, Cell Line (PMID 25673179)
- Dexamethasone promotes the reaction [Losartan inhibits the reaction [[Tobacco Smoke Pollution affects nitric oxide metabolic process] which results in decreased abundance of Nitric Oxide]], in Lung (PMID 32812458)
- [Losartan co-treated with PD 123319] inhibits the reaction [[lead acetate affects nitric oxide metabolic process] which results in increased secretion of Nitric Oxide], in Aorta (PMID 32791093)
- [Losartan co-treated with PD 123319] inhibits the reaction [[Phenylephrine co-treated with lead acetate] affects nitric oxide metabolic process], in Aorta (PMID 32791093)
- Losartan inhibits the reaction [[lead acetate affects nitric oxide metabolic process] which results in increased secretion of Nitric Oxide], in Aorta (PMID 32791093)
- Losartan inhibits the reaction [[Phenylephrine co-treated with lead acetate] affects nitric oxide metabolic process], in Aorta (PMID 32791093)
- Losartan inhibits the reaction [[Tobacco Smoke Pollution affects nitric oxide metabolic process] which results in decreased abundance of Nitric Oxide], in Lung (PMID 32812458)
- Losartan promotes the reaction [Dexamethasone inhibits the reaction [[Tobacco Smoke Pollution affects nitric oxide metabolic process] which results in decreased abundance of Nitric Oxide]], in Lung (PMID 32812458)
- Losartan results in decreased phospholipase C-activating angiotensin-activated signaling pathway, in Aorta (PMID 32738273)
- Losartan results in decreased phospholipase C-activating angiotensin-activated signaling pathway, in Mesenteric Arteries (PMID 32738273)
- Losartan inhibits the reaction [Streptozocin results in increased polyol biosynthetic process], in Blood (PMID 30958922)
- Losartan results in increased positive regulation of canonical Wnt signaling pathway, in Liver (PMID 23875703)
- Losartan results in increased positive regulation of hypoxia-inducible factor-1alpha signaling pathway, in Liver (PMID 23875703)
- Losartan inhibits the reaction [lead acetate results in increased positive regulation of systemic arterial blood pressure], in Cardiovascular System (PMID 21494558)
- Losartan inhibits the reaction [Capsaicin results in decreased positive regulation of urine volume], in Kidney (PMID 11408379)
- Losartan inhibits the reaction [AGT protein modified form results in increased positive regulation of vascular associated smooth muscle cell migration], in Aorta, Muscle, Smooth, Vascular, Myocytes, Smooth Muscle, Cells, Cultured (PMID 29609002)
- Losartan inhibits the reaction [Cadmium Chloride promotes the reaction [Norepinephrine results in increased positive regulation of vasoconstriction]], in Mesenteric Arteries (PMID 32738273)
- Losartan inhibits the reaction [Cadmium Chloride promotes the reaction [Phenylephrine results in increased positive regulation of vasoconstriction]], in Aorta (PMID 32738273)
- Losartan inhibits the reaction [Iron-Dextran Complex promotes the reaction [Phenylephrine results in increased positive regulation of vasoconstriction]], in Mesenteric Arteries (PMID 28700905)
- Losartan inhibits the reaction [Mercuric Chloride promotes the reaction [Phenylephrine results in increased positive regulation of vasoconstriction]], in Aorta, Thoracic (PMID 28987480)
- Losartan inhibits the reaction [Phenylephrine results in increased positive regulation of vasoconstriction], in Aorta, Thoracic (PMID 28987480)
- Losartan inhibits the reaction [Phenylephrine results in increased positive regulation of vasoconstriction], in Aorta (PMID 32738273)
- Mercuric Chloride promotes the reaction [Losartan inhibits the reaction [Phenylephrine results in increased positive regulation of vasoconstriction]], in Aorta, Thoracic (PMID 28987480)
- Peptides inhibits the reaction [Mercuric Chloride promotes the reaction [Losartan inhibits the reaction [Phenylephrine results in increased positive regulation of vasoconstriction]]], in Aorta, Thoracic (PMID 28987480)
- AGT protein affects the reaction [Losartan results in decreased regulation of blood pressure], in Cardiovascular System (PMID 10892668)
- [Bosentan co-treated with Losartan] results in decreased regulation of blood pressure, in Arteries (PMID 10796056)
- Bosentan inhibits the reaction [Losartan results in decreased regulation of blood pressure], in Cardiovascular System (PMID 10796056)
- CGS 24592 inhibits the reaction [Losartan results in decreased regulation of blood pressure], in Cardiovascular System (PMID 10892668)
- [cyclo(Trp-Asp-Pro-Val-Leu) co-treated with Losartan] results in decreased regulation of blood pressure, in Arteries (PMID 10796056)
- Hydrochlorothiazide promotes the reaction [Losartan results in decreased regulation of blood pressure], in Cardiovascular System (PMID 17344184)
- icatibant inhibits the reaction [Losartan results in decreased regulation of blood pressure], in Cardiovascular System (PMID 16331106)
- Indomethacin inhibits the reaction [Losartan results in decreased regulation of blood pressure], in Cardiovascular System (PMID 10892668, 7635531)
- [Lisinopril co-treated with Losartan] affects regulation of blood pressure, in Cardiovascular System (PMID 15897343)
- Lisinopril promotes the reaction [Losartan results in decreased regulation of blood pressure], in Cardiovascular System (PMID 10892668)
- Losartan affects regulation of blood pressure, in Cardiovascular System (PMID 15897343, 22009550)
- Losartan affects regulation of blood pressure (PMID 32791093)
- Losartan inhibits the reaction [AGT protein results in increased regulation of blood pressure], in Cardiovascular System (PMID 2185150)
- Losartan inhibits the reaction [Carbachol results in increased regulation of blood pressure], in Anterior Hypothalamic Nucleus (PMID 16144656)
- Losartan inhibits the reaction [Epinephrine results in increased regulation of blood pressure], in Cardiovascular System (PMID 14561528)
- Losartan inhibits the reaction [Fructose results in increased regulation of blood pressure], in Cardiovascular System (PMID 7498971)
- Losartan inhibits the reaction [Indomethacin results in increased regulation of blood pressure], in Cardiovascular System (PMID 11159720)
- Losartan inhibits the reaction [Ouabain results in increased regulation of blood pressure], in Cardiovascular System (PMID 15477225)
- Losartan inhibits the reaction [Tobacco Smoke Pollution results in increased regulation of blood pressure], in Cardiovascular System (PMID 20178811)
- Losartan promotes the reaction [Hydrochlorothiazide results in decreased regulation of blood pressure], in Cardiovascular System (PMID 17344184)
- Losartan results in decreased regulation of blood pressure, in Cardiovascular System (PMID 10677384, 10796056, 10892668)
- Losartan results in decreased regulation of blood pressure, in Blood Vessels (PMID 9039125)
- Losartan results in decreased regulation of heart rate, in Heart (PMID 9038987, 9125273)
- Losartan results in increased regulation of heart rate, in Heart (PMID 12482748)
- Losartan results in decreased regulation of organ growth, in Heart (PMID 12013499, 14602500)
- Losartan results in decreased regulation of organ growth, in Heart Ventricles (PMID 12411096, 17666919, 9238761)
- Losartan results in decreased regulation of organ growth, in Aorta (PMID 17666919)
- Losartan affects renal sodium excretion, in Kidney (PMID 8088913)
- Losartan inhibits the reaction [Capsaicin results in decreased renal sodium excretion], in Kidney (PMID 11408379)
- Losartan inhibits the reaction [Carbachol results in increased renal sodium excretion], in Urinary Tract (PMID 8736117)
- Losartan results in increased renal sodium excretion, in Urinary Tract (PMID 20232302)
- Losartan results in decreased response to bisphenol A, in Liver (PMID 32319667)
- Losartan inhibits the reaction [bisphenol A inhibits the reaction [Estradiol results in decreased response to ischemia]], in Liver (PMID 32319667)
- Losartan results in decreased response to oxidative stress, in Heart (PMID 18390819)
- Losartan results in decreased response to oxidative stress, in Kidney (PMID 19445972, 21377515)
- Losartan inhibits the reaction [Iron-Dextran Complex results in increased superoxide anion generation], in Pulmonary Artery (PMID 29990562)
- Dexamethasone promotes the reaction [Losartan inhibits the reaction [Tobacco Smoke Pollution results in decreased superoxide dismutase activity]], in Lung (PMID 32812458)
- Losartan inhibits the reaction [bisphenol A results in decreased superoxide dismutase activity], in Lung (PMID 38027817)
- Losartan inhibits the reaction [Streptozocin results in decreased superoxide dismutase activity], in Lens, Crystalline (PMID 30958922)
- Losartan inhibits the reaction [Tobacco Smoke Pollution results in decreased superoxide dismutase activity], in Lung (PMID 32812458)
- Losartan promotes the reaction [Dexamethasone inhibits the reaction [Tobacco Smoke Pollution results in decreased superoxide dismutase activity]], in Lung (PMID 32812458)
- Losartan affects the reaction [Iron-Dextran Complex affects the reaction [15-Hydroxy-11 alpha,9 alpha-(epoxymethano)prosta-5,13-dienoic Acid results in increased vasoconstriction]], in Pulmonary Artery (PMID 29990562)
- [Losartan co-treated with NG-Nitroarginine Methyl Ester] inhibits the reaction [lead acetate inhibits the reaction [Phenylephrine results in increased vasoconstriction]], in Aorta (PMID 32791093)
- [Losartan co-treated with NG-Nitroarginine Methyl Ester] promotes the reaction [Phenylephrine results in increased vasoconstriction], in Aorta (PMID 32791093)
- Losartan inhibits the reaction [15-Hydroxy-11 alpha,9 alpha-(epoxymethano)prosta-5,13-dienoic Acid results in increased vasoconstriction], in Pulmonary Artery (PMID 29990562)
- Losartan inhibits the reaction [AGT protein inhibits the reaction [Acetylcholine inhibits the reaction [Phenylephrine results in increased vasoconstriction]]], in Aorta, Thoracic (PMID 17374653)
- Losartan inhibits the reaction [Mercuric Chloride promotes the reaction [Phenylephrine results in increased vasoconstriction]], in Aorta, Thoracic (PMID 31415774)
- Losartan inhibits the reaction [Norepinephrine results in increased vasoconstriction], in Kidney, Blood Vessels (PMID 7620700)
- Losartan inhibits the reaction [Particulate Matter results in increased vasoconstriction], in Pulmonary Artery (PMID 16079071)
- Losartan inhibits the reaction [Phenylephrine results in increased vasoconstriction], in Mesenteric Artery, Superior (PMID 7498971)
- Losartan inhibits the reaction [Phenylephrine results in increased vasoconstriction], in Aorta, Thoracic (PMID 31415774)
- Losartan promotes the reaction [lead acetate inhibits the reaction [Phenylephrine results in increased vasoconstriction]], in Aorta (PMID 32791093)
- Losartan affects the reaction [Acetylcholine results in increased vasodilation], in Blood Vessels, Mesenteric Arteries, Arterioles (PMID 17161436)
- Losartan affects the reaction [Bradykinin results in increased vasodilation], in Blood Vessels, Mesenteric Arteries, Arterioles (PMID 17161436)
- Losartan promotes the reaction [Acetylcholine results in increased vasodilation], in Aorta (PMID 9218180, 9797178)
- Losartan promotes the reaction [Nitroprusside results in increased vasodilation], in Aorta (PMID 9797178)
- Losartan results in decreased vasodilation, in Aorta (PMID 16331106)
